Relations of Homo sapiens NEK4 in HumanCyc, through Pathway Commons
These relations were computed from reaction records, so a cited paper may support only one of the underlying steps.

NEK4 catalyses a step that follows the step catalysed by OGA [PMID 11788610].